Left side:
- D-serine [D-serine zwitterion] (outside): CHEBI:35247; formula C3H7NO3, charge 0; SMILES [NH3+][C@H](CO)C(=O)[O-]
- L-serine [L-serine zwitterion] (inside): CHEBI:33384; formula C3H7NO3, charge 0; SMILES [NH3+][C@@H](CO)C(=O)[O-]
- Na(+) [sodium(1+)] (outside): CHEBI:29101; formula Na, charge 1; SMILES [Na+]
Right side:
- D-serine [D-serine zwitterion] (inside): CHEBI:35247; formula C3H7NO3, charge 0; SMILES [NH3+][C@H](CO)C(=O)[O-]
- L-serine [L-serine zwitterion] (outside): CHEBI:33384; formula C3H7NO3, charge 0; SMILES [NH3+][C@@H](CO)C(=O)[O-]
- Na(+) [sodium(1+)] (inside): CHEBI:29101; formula Na, charge 1; SMILES [Na+]
Reaction SMILES (left to right): [NH3+][C@H](CO)C(=O)[O-].[NH3+][C@@H](CO)C(=O)[O-].[Na+]>>[NH3+][C@H](CO)C(=O)[O-].[NH3+][C@@H](CO)C(=O)[O-].[Na+]
Status: approved, transport across a membrane, chemically balanced.

Enzymes curated in Swiss-Prot (3 proteins, 3 organisms):
- Homo sapiens (Human): SLC1A4, Neutral amino acid transporter A (P43007; experimental; PMID:27272177)
- Bos taurus (Bovine): SLC1A4, Neutral amino acid transporter A (A2VDL4; by similarity)
- Mus musculus (Mouse): Slc1a4, Neutral amino acid transporter A (O35874; by similarity)

Literature: PMID:11864625, PMID:27272177

These participants make up RHEA:84319: D-serine(out) + L-serine(in) + Na(+)(out) = D-serine(in) + L-serine(out) + Na(+)(in)
